1-((2-methylbenzofuran-3-yl)methyl)-3-(thiophen-2-ylmethyl)urea
Homo sapiens, Comparative Toxicogenomics Database, MeSH C572052

1-((2-methylbenzofuran-3-yl)methyl)-3-(thiophen-2-ylmethyl)urea results in increased activity of protein:
- NR1I2 (PMID 26187274)
